iscR regulon
Escherichia coli str. K-12 substr. MG1655, Abasy Atlas

Regulator gene: b2531, DNA-binding transcriptional dual regulator IscR

Activated targets (11):
- selO, protein adenylyltransferase SelO: strong evidence
- sufB (b1683), SufB component of SufBCD Fe-S cluster scaffold complex: strong evidence
- sufC (b1682), SufC component of SufBCD Fe-S cluster scaffold complex: strong evidence
- sufA (b1684), Fe-S cluster assembly, scaffold protein: strong evidence
- nrdE (b2675), NrdE: strong evidence
- nrdF (b2676), NrdF: strong evidence
- sufE (b1679), sulfur acceptor for SufS cysteine desulfurase: strong evidence
- nrdH (b2673), glutaredoxin-like protein: strong evidence
- nrdI (b2674), flavodoxin involved in dimanganese-tyrosyl radical cofactor maintenance for ribonucleotide reductase: strong evidence
- sufS (b1680), L-cysteine desulfurase: strong evidence
- sufD (b1681), SufD component of SufBCD Fe-S cluster scaffold complex: strong evidence

Repressed targets (21):
- rnlA (b2630), CP4-57 prophage; RNase LS, toxin of the RnlAB toxin-antitoxin system: strong evidence
- rnlB (b2631), CP4-57 prophage; antitoxin of the RnlA-RnlB toxin-antitoxin system: strong evidence
- napG (b2205), ferredoxin-type protein: strong evidence
- napF (b2208), ferredoxin-type protein: strong evidence
- napD (b2207), signal peptide-binding chaperone for NapA: strong evidence
- napC (b2202), periplasmic nitrate reductase, cytochrome c protein: strong evidence
- napB (b2203), subunit of periplasmic nitrate reductase, cytochrome c550 protein: strong evidence
- napA (b2206), large subunit of periplasmic nitrate reductase, molybdoprotein: strong evidence
- napH (b2204), ferredoxin-type protein: strong evidence
- erpA (b0156), essential respiratory protein A: strong evidence
- hyaB (b0973), hydrogenase 1, large subunit: strong evidence
- nfuA (b3414), iron-sulfur cluster scaffold protein: strong evidence
- iscU (b2529), scaffold protein for iron-sulfur cluster assembly: strong evidence
- hyaC (b0974), hydrogenase 1, b-type cytochrome subunit: strong evidence
- hyaA (b0972), hydrogenase 1, small subunit: strong evidence
- hyaF (b0977), protein involved in nickel incorporation into hydrogenase 1 proteins: strong evidence
- iscS (b2530), cysteine desulfurase monomer: strong evidence
- hyaD (b0975), protein involved in processing of HyaA and HyaB proteins: strong evidence
- hyaE (b0976), protein involved in quality control of HyaA: strong evidence
- iscR (b2531), IscR DNA-binding transcriptional dual regulator: strong evidence
- iscA (b2528), iron-sulfur cluster assembly protein: strong evidence
